Organism: Pseudomonas aeruginosa PAO1
Location: Unknown
Specific function: hydrolase activity, hydrolase activity, acting on acid anhydrides

Protein: conserved hypothetical protein (PA4841)